Organism: Homo sapiens
EC: 3.6.5.-
Location: Cytoplasmic
General function: Involved in structural molecule activity
Specific function: Tubulin is the major constituent of microtubules. It binds two moles of GTP, one at an exchangeable site on the beta chain and one at a non-exchangeable site on the alpha-chain
Domains: Tubulin (PF00091), Tubulin_C (PF03953)

## Pathways
Docetaxel Action Pathway (SMP00435); Paclitaxel Action Pathway (SMP00434); Vinblastine Action Pathway (SMP00436); Vincristine Action Pathway (SMP00437); Vindesine Action Pathway (SMP00438); Vinorelbine Action Pathway (SMP00439)

## Associated metabolites
Guanosine triphosphate

## Gene Ontology
Component: microtubule; macromolecular complex; protein complex
Function: guanyl nucleotide binding; gtpase activity; structural molecule activity; gtp binding; guanyl ribonucleotide binding; binding; nucleoside-triphosphatase activity; purine nucleotide binding; pyrophosphatase activity; hydrolase activity, acting on acid anhydrides, in phosphorus-containing anhydrides; hydrolase activity, acting on acid anhydrides; hydrolase activity; catalytic activity; nucleotide binding
Process: protein complex assembly; cellular process; cellular component organization or biogenesis; cellular component organization; cellular component assembly; macromolecular complex assembly; cellular protein complex assembly; microtubule-based process; microtubule-based movement; protein polymerization

## References
PMID 15489334, PMID 15592455, PMID 19690332, PMID 19413330, PMID 18781797, PMID 19007248, PMID 19524510, PMID 8619814, PMID 6646120

Protein: Tubulin alpha-1B chain (gene TUBA1B, UniProt P68363, HMDBP08594, locus 12q13.12); also called Alpha-tubulin ubiquitous, Tubulin K-alpha-1, Tubulin alpha-ubiquitous chain